SLC39A10 (solute carrier family 39 (zinc transporter), member 10)
Signalling relations curated in SPIKE. Organism: Homo sapiens.

- Upstream: CREB1 activates (+) SLC39A10 by transcription regulation. CREB1 TF target genes [Sherman 2010, PMID 20864035]
- Interacts with: RAPGEF4 (IP) [PMID 16713569]